RCHO (cpd11616) in ModelSEED biochemistry

formula CHOR, charge 0, mass 30.0; SMILES *C=O

Synonyms: Aldehyde; a 4-hydroxynonenal; a fatty aldehyde; a long-chain fatty aldehyde; a medium-chain aldehyde; a medium-chain fatty aldehyde; a short-chain fatty aldehyde; an L-aldose

KEGG C00071; MetaCyc L-Aldoses, Medium-Chain-Aldehydes; ChEBI 142593, 142621, 17176

Formed in:
- NAD + 1-Alcohol <=> NADH + H+ + RCHO (rxn05871, EC 1.1.1.1, 1.1.1.71)
- NADP + 1-Alcohol <=> NADPH + H+ + RCHO (rxn05873, EC 1.1.1.2, 1.1.1.71)
- H+ + 2-Oxo acid <=> CO2 + RCHO (rxn05882, EC 4.1.1.1)
- O2 + 1-Alcohol <=> H2O2 + RCHO (rxn05883, EC 1.1.3.13)
- 1-Alcohol + A <=> AH2 + RCHO (rxn05884, EC 1.1.99.20)
- H+ + Cyanohydrin <=> HCN + RCHO (rxn05998, EC 4.1.2.10, 4.1.2.11)
- H2O + O2 + RCH2NH2 <=> NH3 + H2O2 + RCHO (rxn06056, EC 1.4.3.21, 1.4.3.4)
- H2O + A + RCH2NH2 <=> NH3 + AH2 + RCHO (rxn06057, EC 1.4.99.4)
- H2O + 1-Alkenylglycerophosphocholine <=> Glycerophosphocholine + RCHO (rxn06232, EC 3.3.2.2)
- H2O + 1-Alkenylglycerophosphoethanolamine <=> Glycerophosphoethanolamine + RCHO (rxn06374, EC 3.3.2.5)
- H2O + O2 + Amine <=> NH3 + H2O2 + RCHO (rxn07055, EC 1.4.3.10, 1.4.3.12)
- O2 + FMNH2 + Alkanesulfonate <=> H2O + FMN + Sulfite + RCHO (rxn07204, EC 1.14.14.5)
- NAD + Alcohol <=> NADH + H+ + RCHO (rxn07236, EC 1.1.1.1, 1.1.1.71)
- NADP + Alcohol <=> NADPH + H+ + RCHO (rxn07238, EC 1.1.1.2, 1.1.1.71)
- 1-Hydroxyalkyl-sn-glycerol <=> Glycerol + RCHO (rxn11883)
- H+ + (S)-Hydroxynitrile <=> HCN + RCHO (rxn16200, EC 4.1.2.47)
- 1-Alcohol + 2 Oxidized azurin <=> 2 H+ + RCHO + 2 Reduced azurin (rxn16324, EC 1.1.9.1)
- ADP + 2-Oxo acid <=> CO2 + RCHO (rxn31648, EC 4.1.1.1)
- H2O + O2 + Substituted amine <=> NH3 + H2O2 + RCHO (rxn39613)
- H2O + O2 + Nitroalkane <=> H2O2 + Nitrite + RCHO (rxn40201)
- 1-Alcohol + 2 Cytochrome cL <=> 2 H+ + RCHO + 2 Reduced cytochrome cL (rxn40449)
- Sphingoid-1-phosphates <=> Phosphoethanolamine + RCHO (rxn51104)
- H2O + RCH2NH2 + 2 Oxidized azurin <=> NH3 + 2 H+ + RCHO + 2 Reduced azurin (rxn52511)
- 3 O2 + 2 Reduced flavodoxin + a C2-C8-saturated long-chain fatty acyl-[ACP] <=> 3 H2O + 3 H+ + RCHO + 2 Oxidized flavodoxin + 6-carboxyhexanoyl-[ACP] (rxn53371)
- O2 + Reduced flavodoxin + a (7R,8R)-7,8-dihydroxy-C2-C8-saturated long-chain fatty acyl-[ACP] <=> 2 H2O + H+ + RCHO + Oxidized flavodoxin + 7-Oxoheptanoyl-ACPs (rxn53395)
- Aliphatic-S-hydroxynitriles <=> HCN + RCHO (rxn53745)
- an (R)-2-hydroxy-long-chain-fatty acyl-CoA <=> Formyl-CoA + RCHO (rxn56316)
- H+ + 2R-HYDROPEROXY-FATTY-ACIDS <=> H2O + CO2 + RCHO (rxn56534)
Consumed in:
- H2O + NAD + RCHO <=> NADH + Carboxylic acid + H+ (rxn05853, EC 1.2.1.3, 1.2.1.5)
- H2O + A + RCHO <=> Carboxylic acid + AH2 (rxn05857, EC 1.2.99.3, 1.2.99.6)
- H2O + NAD + RCHO <=> NADH + H+ + Acid (rxn05879, EC 1.2.1.3, 1.2.1.5)
- H2O + NADP + RCHO <=> NADPH + H+ + Acid (rxn05880, EC 1.2.1.4, 1.2.1.5)
- H2O + O2 + RCHO <=> H2O2 + Carboxylic acid (rxn05881, EC 1.2.3.1)
- O2 + FMNH2 + RCHO <=> H2O + Carboxylic acid + FMN + hn (rxn06408, EC 1.14.14.3)
- H2O + RCHO + 2 Oxidizedferredoxin <=> 2 H+ + 2 Reducedferredoxin + Acid (rxn07190, EC 1.2.7.5)
- H2O + NADP + RCHO <=> NADPH + Carboxylic acid + H+ (rxn14071, EC 1.2.1.4, 1.2.1.5)
- H2O + NAD + RCHO <=> NADH + H+ + Fatty acid (rxn15053, EC 1.2.1.3, 1.2.1.5)
- H2O + A + RCHO <=> AH2 + Fatty acid (rxn15054, EC 1.2.99.3, 1.2.99.6)
- H2O + NAD + RCHO <=> NADH + 2 ADP + Carboxylic acid (rxn31647, EC 1.2.1.3)
- H2O + RCHO + 2 Oxidizedferredoxin <=> Carboxylic acid + 2 H+ + 2 Reducedferredoxin (rxn39794)
- NADP + CoA + RCHO <=> NADPH + H+ + C26-CoA (rxn48988)
- O2 + FMNH2 + RCHO <=> H2O + Carboxylic acid + FMN + 2 H+ + Sulfur-Acceptors (rxn49124)
- NADP + PPi + AMP + RCHO <=> ATP + NADPH + Carboxylic acid (rxn49266)
- 2 NADPH + O2 + RCHO <=> H2O + 2 NADP + Formate + RH (rxn49410)
- NADP + ACP + RCHO <=> NADPH + H+ + a long-chain fatty acyl-[ACP] (rxn53649)
- NAD + ACP + RCHO <=> NADH + H+ + a long-chain fatty acyl-[ACP] (rxn53650)